Reaction: propanamide (MNXM12762) + hydroxylamine (MNXM730229) = Propionylhydroxamic acid (MNXM168915) + NH4(+) (MNXM729302)
Not balanced or not checked.
Compounds:
- propanamide (MNXM12762; chebi:45422), C3H7NO, charge 0, SMILES CCC(N)=O
- hydroxylamine (MNXM730229; chebi:15429), H3NO, charge 0, SMILES [H]ON([H])[H]
- Propionylhydroxamic acid (MNXM168915; sabiorkM:24970)
- NH4(+) (MNXM729302; chebi:28938), H4N, charge 1, SMILES [H][N+]([H])([H])[H]

The same reaction in each source database:
- SABIO-RK: Hydroxylamine + Propionamide = NH3 + Propionylhydroxamic acid

Names: amidase
EC numbers: 3.5.1.4 (amidase)
Source identifiers: SABIO-RK 10120
MetaNetX MNXR129457
